A KEGG organism pathway
Organism: Homo sapiens (human) (Eukaryotes > Animals > Mammals > Primates)

## Genes
TRX-CAT1-1 (100189015): tRNA-Met [K14230]
TRX-CAT1-4 (100189040): tRNA-Met [K14230]
TRM-CAT7-1 (100189085): tRNA-Met [K14230]
TRX-CAT1-3 (100189094): tRNA-Met [K14230]
TRM-CAT3-2 (100189111): tRNA-Met [K14230]
TRM-CAT2-1 (100189135): tRNA-Met [K14230]
TRM-CAT1-1 (100189201): tRNA-Met [K14230]
TRM-CAT3-1 (100189216): tRNA-Met [K14230]
TRM-CAT6-1 (100189226): tRNA-Met [K14230]
TRX-CAT1-8 (100189255): tRNA-Met [K14230]
TRX-CAT1-6 (100189297): tRNA-Met [K14230]
TRM-CAT5-1 (100189303): tRNA-Met [K14230]
TRX-CAT1-7 (100189315): tRNA-Met [K14230]
TRX-CAT1-5 (100189345): tRNA-Met [K14230]
TRM-CAT4-2 (100189354): tRNA-Met [K14230]
TRM-CAT4-1 (100189391): tRNA-Met [K14230]
TRM-CAT5-2 (107986680): tRNA-Met [K14230]
TRM-CAT4-3 (107986682): tRNA-Met [K14230]
GABARAP (11337): GABA type A receptor-associated protein [K08341]
GABARAPL2 (11345): GABA type A receptor associated protein like 2 [K08341]
OMA1 (115209): OMA1 zinc metallopeptidase [K23010; EC 3.4.24.-]
DDIT3 (1649): DNA damage inducible transcript 3 [K04452]
EIF2S1 (1965): eukaryotic translation initiation factor 2 subunit alpha [K03237]
EIF2B1 (1967): eukaryotic translation initiation factor 2B subunit alpha [K03239]
EIF2S3 (1968): eukaryotic translation initiation factor 2 subunit gamma [K03242]
ATF5 (22809): activating transcription factor 5 [K09044]
PPP1R15A (23645): protein phosphatase 1 regulatory subunit 15A [K14019]
GABARAPL1 (23710): GABA type A receptor associated protein like 1 [K08341]
MTOR (2475): mechanistic target of rapamycin kinase [K07203; EC 2.7.11.1]
EIF2S3B (255308): eukaryotic translation initiation factor 2 subunit gamma B [K03242]
FGF21 (26291): fibroblast growth factor 21 [K22429]
EIF2AK1 (27102): eukaryotic translation initiation factor 2 alpha kinase 1 [K16194; EC 2.7.11.1]
BBC3 (27113): BCL2 binding component 3 [K10132]
GRB10 (2887): growth factor receptor bound protein 10 [K20064]
HSPA5 (3309): heat shock protein family A (Hsp70) member 5 [K09490; EC 5.6.1.10]
HSPA9 (3313): heat shock protein family A (Hsp70) member 9 [K04043]
HSP90AA1 (3320): heat shock protein 90 alpha family class A member 1 [K04079]
HSP90AB1 (3326): heat shock protein 90 alpha family class B member 1 [K04079]
HSPD1 (3329): heat shock protein family D (Hsp60) member 1 [K04077; EC 5.6.1.7]
CHCHD10 (400916): coiled-coil-helix-coiled-coil-helix domain containing 10 [K22759]
EIF2AK4 (440275): eukaryotic translation initiation factor 2 alpha kinase 4 [K16196; EC 2.7.11.1]
MT-TM (4569): tRNA-Met [K14230]
ATF3 (467): activating transcription factor 3 [K09032]
ATF4 (468): activating transcription factor 4 [K04374]
CHAC2 (494143): ChaC glutathione specific gamma-glutamylcyclotransferase 2 [K07232; EC 4.3.2.7]
CHCHD2 (51142): coiled-coil-helix-coiled-coil-helix domain containing 2 [K22758]
PMAIP1 (5366): phorbol-12-myristate-13-acetate-induced protein 1 [K10131]
DDIT4 (54541): DNA damage inducible transcript 4 [K08270]
PPP1CA (5499): protein phosphatase 1 catalytic subunit alpha [K06269; EC 3.1.3.16]
PPP1CB (5500): protein phosphatase 1 catalytic subunit beta [K06269; EC 3.1.3.16]
PPP1CC (5501): protein phosphatase 1 catalytic subunit gamma [K06269; EC 3.1.3.16]
EIF2AK2 (5610): eukaryotic translation initiation factor 2 alpha kinase 2 [K16195; EC 2.7.11.1]
RPTOR (57521): regulatory associated protein of MTOR complex 1 [K07204]
TRIB3 (57761): tribbles pseudokinase 3 [K19518]
MLST8 (64223): MTOR associated protein MLST8 [K08266]
DEPTOR (64798): DEP domain containing MTOR interacting protein [K20402]
TRX-CAT1-2 (7210): tRNA-Met [K14230]
CHAC1 (79094): ChaC glutathione specific gamma-glutamylcyclotransferase 1 [K07232; EC 4.3.2.7]
AKT1S1 (84335): AKT1 substrate 1 [K16184]
PPP1R15B (84919): protein phosphatase 1 regulatory subunit 15B [K17558]
TNFRSF10B (8795): TNF receptor superfamily member 10b [K04722]
TNFRSF10A (8797): TNF receptor superfamily member 10a [K04722]
EIF2B4 (8890): eukaryotic translation initiation factor 2B subunit delta [K03680]
EIF2B3 (8891): eukaryotic translation initiation factor 2B subunit gamma [K03241]
EIF2B2 (8892): eukaryotic translation initiation factor 2B subunit beta [K03754]
EIF2B5 (8893): eukaryotic translation initiation factor 2B subunit epsilon [K03240]
EIF2S2 (8894): eukaryotic translation initiation factor 2 subunit beta [K03238]
LONP1 (9361): lon peptidase 1, mitochondrial [K08675; EC 3.4.21.53]
EIF2AK3 (9451): eukaryotic translation initiation factor 2 alpha kinase 3 [K08860; EC 2.7.11.1]
TTI1 (9675): TELO2 interacting protein 1 [K20403]
DELE1 (9812): DAP3 binding cell death enhancer 1 [K29051]
TELO2 (9894): telomere maintenance 2 [K11137]

This pathway is Integrated stress response (ISR) signaling pathway - Homo sapiens (human).
KEGG pathway hsa04156
Class: Cellular Processes > Cell growth and death
